Phospholipid metabolism in Rhodobacter capsulatus (strain ATCC BAA-309 / NBRC 16581 / SB1003)

Class: Phospholipid metabolism

Member: Lyso-ornithine lipid O-acyltransferase, gene olsA (RCAP_rcc02997), UniProt D5AQD5, EC 2.3.1.270, 2.3.1.n4
  a lyso-ornithine lipid + a fatty acyl-[ACP] => an N(2)-[(3R)-3-(acyloxy)acyl]-L-ornithine lipid + holo-[ACP] [RHEA:55760]
  a fatty acyl-[ACP] + a 1-acyl-sn-glycero-3-phosphate = a 1,2-diacyl-sn-glycero-3-phosphate + holo-[ACP] [RHEA:42296] PMID:17921310
  Location: Membrane; Single-pass membrane protein
  Function: Catalyzes the second step in the formation of ornithine lipids, which are phosphorus-free membrane lipids (Probable). Uses acyl-acyl carrier protein (acyl-AcpP) as an acyl donor and converts lyso-ornithine lipid (LOL) into ornithine lipid (OL) (By similarity). It can also act as an alternate acyl-sn-glycerol-3-phosphate acyltransferase (AGPAT) to ensure glycerophospholipid production (PubMed:17921310).
  Evidence for the pathway: experimental (PMID:17921310)
